Reaction: H(+) (MNXM1) + betaine aldehyde (MNXM457) + pyrroloquinoline quinol (MNXM765) = pyrroloquinoline quinone (MNXM601) + choline (MNXM90)
Mass and charge balanced.
Compounds:
- H(+) (MNXM1; mnx:PROTON), H, charge 1, SMILES [H+]
- betaine aldehyde (MNXM457; chebi:15710), C5H12NO, charge 1, SMILES C[N+](C)(C)CC=O
- pyrroloquinoline quinol (MNXM765; chebi:77660), C14H4N2O8, charge -4, SMILES O=C([O-])C1=CC2=C(O)C([O-])=C3N=C(C(=O)[O-])C=C(C(=O)[O-])C3=C2N1
- pyrroloquinoline quinone (MNXM601; chebi:58442), C14H3N2O8, charge -3, SMILES O=C([O-])C1=CC2=C(N1)C1=C(N=C(C(=O)[O-])C=C1C(=O)[O-])C(=O)C2=O
- choline (MNXM90; chebi:15354), C5H14NO, charge 1, SMILES C[N+](C)(C)CCO

The same reaction in each source database:
- ModelSEED: Pyrroloquinoline-quinone + Choline = Betaine aldehyde + PQQH2

Names: Choline:(PQQ) 1-oxidoreductase; choline dehydrogenase
EC numbers: 1.1.99.1 (choline dehydrogenase)
Source identifiers: ModelSEED rxn11935
MetaNetX MNXR136761
